Pathway: fatty acid biosynthesis
Organism: Solidesulfovibrio magneticus (strain ATCC 700980 / DSM 13731 / RS-1) (Desulfovibrio magneticus)

Class: Lipid metabolism

Member: Acyl carrier protein, gene acpP (DMR_39970), UniProt C4XNY7
  Location: Cytoplasm
  Function: Carrier of the growing fatty acid chain in fatty acid biosynthesis.
  Evidence for the pathway: by sequence model
